# Pimelate
KEGG compound C02656
Also called: Pimelic acid; Heptanedioic acid; 6-Carboxyhexanoate

Properties:
- Formula: C7H12O4
- Exact mass: 160.0736
- Mol weight: 160.17

Reactions:
- ATP + Pimelate + CoA <=> AMP + Diphosphate + Pimeloyl-CoA (R03209, EC 6.2.1.14)

Pathways:
- Biotin metabolism (map00780)
- Metabolic pathways (map01100)
- Biosynthesis of cofactors (map01240)

Modules:
- Biotin biosynthesis, BioW pathway, pimelate => pimeloyl-CoA => biotin (M00577)

Classification:
- Compounds with biological roles > Organic acids > Carboxylic acids > Dicarboxylic acids
- Lipids > FA  Fatty acyls > FA01 Fatty Acids and Conjugates > FA0117 Dicarboxylic acids

Cross-references:
- CAS: 111-16-0
- PubChem: 5629
- ChEBI: 30531
- LIPIDMAPS: LMFA01170051
- KNApSAcK: C00001199
- PDB-CCD: PML[PDBj]
- J-GLOBAL: J5.105E
